A drug

Properties:
* Formula: C12H13N3O2
* Exact mass: 231.1008
* Mol weight: 231.25

Efficacy:
* Antipsychotic, AMPA receptor enhancer

Targets:
* AMPA receptor enhancer

Pathways of the targets:
* Neuroactive ligand-receptor interaction (hsa04080)
* Glutamatergic synapse (hsa04724)
* Dopaminergic synapse (hsa04728)

Class:
* Neuropsychiatric agent
* DG03344  AMPA receptor modulator

This drug is Farampator (USAN/INN).
KEGG drug D04131
Also called: Org 24448

Classification:
* Drug groups > Neuropsychiatric agent > DG03344  AMPA receptor modulator
* Target-based classification of drugs > Ion channels > Ligand-gated ion channels > Glutamate (ionotropic), non-NMDA > GRIA

Comment:
* Treatment of schizophrenia

Cross-references:
* CAS: 211735-76-1
* PubChem: 47206078
* LigandBox: D04131
